MPHOSPH8 (M-phase phosphoprotein 8)
Homo sapiens, CollecTRI2

Regulator class: candidate transcription cofactor
Content: signed links from curated resources and from text mining of abstracts (ExTRI2); counts in brackets are statements of an increase or a decrease

Activated targets (6):
- BCL2 (BCL2 apoptosis regulator): ExTRI2; PMID 31692032
- CDH2 (cadherin 2): ExTRI2; PMID 31692032
- KRAS (KRas proto-oncogene, GTPase): ExTRI2; PMID 31692032
- SLTM (SAFB like transcription modulator): ExTRI2; PMID 31692032
- VIM (vimentin): ExTRI2; PMID 31692032
- ZEB1 (zinc finger E-box binding homeobox 1): ExTRI2; PMID 31692032

Repressed targets (6):
- BAX (BCL2 associated X, apoptosis regulator): ExTRI2; PMID 31692032
- CDH1 (cadherin 1): ExTRI2 (1 up, 4 down); PMID 20871592, 25870236, 22022377, 34415726
- CDX2 (caudal type homeobox 2): ExTRI2; PMID 25660450
- COL11A2 (collagen type XI alpha 2 chain): ExTRI2; PMID 31692032
- HOXA5 (homeobox A5): ExTRI2 (0 up, 2 down); PMID 29412790, 33596786
- TP53 (tumor protein p53): ExTRI2; PMID 31692032

Targets with no sign in the literature, given a positive sign by the database's default rules (1):
- NANOG (Nanog homeobox): ExTRI2; PMID 37626833
